A glycan

## Properties
  Mass: 600.5
  Composition: (GlcA)1 (GlcNAc)2

## Pathways
  Glycosaminoglycan degradation (map00531)

Name of this glycan: (GlcA)1 (GlcNAc)2
KEGG glycan G00711
